MIBiG BGC0002005: RaxX

Organism: Xanthomonas oryzae pv. oryzae (NCBI taxon 64187)
Biosynthetic class: ribosomal, RiPP
Locus: NZ_CP031462.1, positions 1285024-1291221
Annotation: completeness unknown, quality questionable.

Compounds
- RaxX

Genes, in cluster order
- raxX (BRN51_RS06460, WP_041182602.1; 60 aa, - strand): RaxX family RiPP
- raxST (BRN51_RS06465, WP_027703307.1; 267 aa, + strand): RiPP modification sulfotransferase RaxST
- BRN51_RS06470 (WP_229002700.1; 439 aa, + strand): HlyD family efflux transporter periplasmic adaptor subunit. predicted role: transport
- raxB (BRN51_RS06475, WP_012444311.1; 719 aa, + strand): peptidase domain-containing ABC transporter RaxB. predicted role: transport; domains Peptidase_C39
- BRN51_RS06480 (176 aa, + strand): MFS transporter

References: PMID 30948631